1,3-di(1H-indol-3-yl)propan-2-one
organism not stated, Comparative Toxicogenomics Database, MeSH C547592

Interactions in context:
- 1,3-di(1H-indol-3-yl)propan-2-one binds to and results in increased activity of AHR protein (PMID 19860413)
- [[DAO protein results in increased chemical synthesis of indol-3-yl pyruvic acid] results in increased chemical synthesis of [1,3-di(1H-indol-3-yl)propan-2-one co-treated with 1-(1H-indol-3-yl)-3-(3H-indol-3-ylidene)propan-2-one]] which results in increased activity of AHR protein (PMID 19860415)
- [DAO protein results in increased chemical synthesis of indol-3-yl pyruvic acid] which results in increased chemical synthesis of 1,3-di(1H-indol-3-yl)propan-2-one (PMID 19860415)
